# Autosomal recessive microcephaly and chorioretinopathy
KEGG disease H01880
Category: Congenital malformation

Autosomal-recessive microcephaly and chorioretinopathy (MCCRP) is a rare developmental disorder characterized by primary microcephaly, delayed psychomotor development, growth retardation with dwarfism, and visual impairment. In MCCRP, microcephaly ranges from mild to severe and has variable impact on cognitive performance, ranging from moderate developmental delay to normal intelligence. The features of the visual impairment in MCCRP patients are variable, but the chorioretinopathy is a constant feature and includes typical punched-out lesions that can severely impair vision and occasional retinal folds that can progress to retinal detachment. To date, three responsible genes have been described.

Genes:
* (MCCRP1) TUBGCP6 (tubulin gamma complex component 6)
* (MCCRP2) PLK4 (polo like kinase 4)
* (MCCRP3) TUBGCP4 (tubulin gamma complex component 4)

Networks:
* Regulation of kinetochore-microtubule interactions (nt06515)

Parent group:
* Microcephaly syndrome

Classification:
* Human diseases in ICD-11 classification > 09 Diseases of the visual system > Disorders of the eyeball posterior segment > Disorders of the choroid > 9B61  Choroidal dystrophy
* Pathway-based classification of diseases > Cellular process > nt06515  Regulation of kinetochore-microtubule interactions

Cross-references:
* ICD-11: 9B61
* OMIM: 251270 616171 616335

References:
* McKusick VA et al. Chorioretinopathy with hereditary microcephaly. Arch Ophthalmol 75:597-600 (1966) PMID:5936364
* Scheidecker S et al. Mutations in TUBGCP4 alter microtubule organization via the gamma-tubulin ring complex in autosomal-recessive microcephaly with chorioretinopathy. Am J Hum Genet 96:666-74 (2015) doi:10.1016/j.ajhg.2015.02.011
* Tsutsumi M et al. Novel compound heterozygous variants in PLK4 identified in a patient with autosomal recessive microcephaly and chorioretinopathy. Eur J Hum Genet 24:1702-1706 (2016) doi:10.1038/ejhg.2016.119
* Puffenberger EG et al. Genetic mapping and exome sequencing identify variants associated with five novel diseases. PLoS One 7:e28936 (2012) doi:10.1371/journal.pone.0028936
* Martin CA et al. Mutations in PLK4, encoding a master regulator of centriole biogenesis, cause microcephaly, growth failure and retinopathy. Nat Genet 46:1283-92 (2014) doi:10.1038/ng.3122
* Shaheen R et al. Mutation in PLK4, encoding a master regulator of centriole formation, defines a novel locus for primordial dwarfism. J Med Genet 51:814-6 (2014) doi:10.1136/jmedgenet-2014-102790
